Complex: Cobl-Pacsin1 complex
Organism: Rattus norvegicus
Source: CORUM 5.0

Subunits:
1. Cobl
2. Pacsin1